EC 3.4.11.23, PepB aminopeptidase (SABIO-RK enzyme)
Other names: Salmonella enterica serovar Typhimurium peptidase B
Class: Hydrolases > Acting on peptide bonds (peptide hydrolases) > Aminopeptidases

Reactions measured:
- H2O + L-Leucinyl-p-nitroanilide <-> L-Leucine + 4-Nitroaniline
- H2O + L-Cysteinylglycine <-> Glycine + L-Cysteine
- H2O + L-Leucylglycine <-> Glycine + L-Leucine